Methylglyoxal degradation in Escherichia coli O7:K1 (strain IAI39 / ExPEC)

Class: Secondary metabolite metabolism

Sub-pathway: (R)-lactate from methylglyoxal
Step 2 of 2: Hydroxyacylglutathione hydrolase, gene gloB (ECIAI39_0437), UniProt B7NKW6, EC 3.1.2.6
  an S-(2-hydroxyacyl)glutathione + H2O = a 2-hydroxy carboxylate + glutathione + H(+) [RHEA:21864]
  Cofactors: Zn(2+)
  Function: Thiolesterase that catalyzes the hydrolysis of S-D-lactoyl-glutathione to form glutathione and D-lactic acid.
  Evidence for the pathway: by sequence model
